Pathway figure: Expression patterns of genes of the NFKB signaling pathway in the intestinal tissue
Paper: Saccharomyces cerevisiae boulardii Reduces the Deoxynivalenol-Induced Alteration of the Intestinal Transcriptome. Imourana Alassane-Kpembi, et al. Toxins (Basel). 2018 May;10(5):199. PMC5983255, F5

Caption: Expression patterns of genes of the NF-κB signaling pathway in the intestinal tissue. (A) Intestinal tissue exposed to 10 μM DON; (B) Intestinal tissue exposed to S. cerevisiae boulardii and 10 μM DON. Red nodes represent up-regulated genes, and green nodes represent down-regulated genes identified in our differential expression analysis. Darker node colors indicate more extreme (high or low) up- or down-regulation of the respective gene. White nodes represent genes involved in the signaling pathway that were not identified in the microarray analysis. The red circles indicate genes showing different expression pattern in both conditions.
